Dimethylallyl diphosphate biosynthesis in Prochlorococcus marinus (strain MIT 9211)

Class: Isoprenoid biosynthesis

Sub-pathway: dimethylallyl diphosphate from (2E)-4-hydroxy-3-methylbutenyl diphosphate
Step 1 of 1: 4-hydroxy-3-methylbut-2-enyl diphosphate reductase, gene ispH (P9211_02911), UniProt A9BDN6, EC 1.17.7.4
  isopentenyl diphosphate + 2 oxidized [2Fe-2S]-[ferredoxin] + H2O = (2E)-4-hydroxy-3-methylbut-2-enyl diphosphate + 2 reduced [2Fe-2S]-[ferredoxin] + 2 H(+) [RHEA:24488]
  dimethylallyl diphosphate + 2 oxidized [2Fe-2S]-[ferredoxin] + H2O = (2E)-4-hydroxy-3-methylbut-2-enyl diphosphate + 2 reduced [2Fe-2S]-[ferredoxin] + 2 H(+) [RHEA:24825]
  Cofactors: [4Fe-4S] cluster
  Evidence for the pathway: by sequence model
